MRPL42 (mitochondrial ribosomal protein L42)
Signalling relations curated in SPIKE. Organism: Homo sapiens.

Interacts with: ELP1 (IP) [PMID 16169070]; EEF1A1 (IP) [PMID 16169070]; CCR5 (Y2H) [PMID 17145710]; PIK3R4 (Y2H) [PMID 16169070]